positive regulation of DNA-templated transcription enabled by nr3c1 Drer
GO-CAM causal activity model. Organism: Danio rerio.
Gene products: nr3c1

Activities:
1. activity of nr3c1 [mutant phenotype: PMID 37525888]
   is causally upstream of or within positive regulation of DNA-templated transcription [mutant phenotype: PMID 37525888]